# HOXA13
Organism: Homo sapiens
Identifier: P31271
Protein name: Homeobox protein Hox-A13

Regulation collected from pathway and interaction resources:
- KMT2A (Histone-lysine N-methyltransferase 2A) acts on HOXA13 [SPIKE; PMID 15941828]
- KDM6A (Lysine-specific demethylase 6A) induces transcription of HOXA13 [SIGNOR; PMID 24561908]
- Transcription factors without a cited paper, each regulates transcription of HOXA13: KMT2A [TFe, DoRothEA confidence A]
- hsa-miR-766-3p targets the mRNA of HOXA13 [miRTarBase; PMID 32589328]
- Binding partners, no direction known: MEIS1 [HINT, HPRD; PMID 15617687, 16087734]

Intercellular roles and location: intracellular